MNXR116601: RXN-10945.c

Reaction: 1D-myo-inositol 1,4,5,6-tetrakisphosphate + phosphate = 1D-myo-inositol 1,3,4,5,6-pentakisphosphate + H2O
Mass and charge balanced.
EC numbers: 3.1.3; 3.1.3.-; 3.1.3.62 (multiple inositol-polyphosphate phosphatase)

The same reaction in each source database:
- MetaCyc RXN-10945: D-myo-inositol 1,3,4,5,6-pentakisphosphate + H2O => D-myo-inositol (1,4,5,6)-tetrakisphosphate + phosphate
- Rhea 77143: 1D-myo-inositol 1,3,4,5,6-pentakisphosphate + H2O = 1D-myo-inositol 1,4,5,6-tetrakisphosphate + phosphate
- ModelSEED rxn21246 (RXN-10945.c): H2O + Inositol 1,3,4,5,6-pentakisphosphate = Phosphate + Inositol 1,4,5,6-tetrakisphosphate
- ModelSEED rxn21247 (RXN-10945.r): H2O + Inositol 1,3,4,5,6-pentakisphosphate = Phosphate + Inositol 1,4,5,6-tetrakisphosphate
